DTTP biosynthesis in Mycobacterium phage D29 (Mycobacteriophage D29)

Class: Pyrimidine metabolism

Member: Probable flavin-dependent thymidylate synthase, gene 48, UniProt O64238, EC 2.1.1.148
  dUMP + (6R)-5,10-methylene-5,6,7,8-tetrahydrofolate + NADPH + H(+) = dTMP + (6S)-5,6,7,8-tetrahydrofolate + NADP(+) [RHEA:29043]
  Cofactors: FAD
  Evidence for the pathway: by similarity
